Text mining of the figure suggests these Homo sapiens genes: PTBP1, CTTN, SRC
Text mining of the figure suggests these Mus musculus genes: Ptbp1, Cttn, Sh3, Src

Caption: . Proposed schema of PTBP1-alternative splicing of CTTN pathway in the study.
Paper: High expression of PTBP1 promote invasion of colorectal cancer by alternative splicing of cortactin. Zhi-na Wang, et al. Oncotarget. 2017 May 30;8(22):36185-36202. PMC5482648, F8
Pathway figure: High expression of PTBP1 promote invasion of colorectal cancer by alternative splicing of cortactin
